Predicted human protein complexes, hu.MAP 2.0, confidence level 4 of 5 (1 is the highest)

Complex 02661: BHMT2, BHMT, TBCE
Complex 02668: GTF2A2, CUEDC2, USP37, PRR36, FZR1
Complex 02670: AGMAT, STAB2
Complex 02671: ADHFE1, NPEPL1, YJEFN3, MTHFD1, GMPR2, NAXE, GMPR
Complex 02672: UGT3A2, ACAT1
Complex 02674: RBM12, TIAL1, FUBP1, DHFR
Complex 02676: CDKN2C, OGFRL1, CDKN2A, CDK4
Complex 02680: CACNA1C, CCNYL1, CDK16, CILK1, CDK17
Complex 02688: ANGPTL4, CADPS2, SAXO5, WDR47, RHEX
Complex 02691: PAPOLA, PPWD1, GRK2, HPF1, GRK3
Complex 02692: C6orf118, NEK10
Complex 02695: AURKAIP1, SPMIP6, MMADHC, NRDC
Complex 02697: ANKS3, ANKS6, NEK8
Complex 02700: SAPCD2, KIF11, CBY2
Complex 02703: TXNDC17, SUCLG1, SARS1, DNPEP, HAAO, PGM2, FAH, PGD
Complex 02704: TIMM10, TIMM9
Complex 02708: GTSF1, SOCS3, RGP1
Complex 02711: TIMELESS, GINS4, GINS3, TIPIN
Complex 02717: METTL1, HELLS, DPP8, WDR4, ZFR
Complex 02722: COLGALT2, COLGALT1, COLEC11, COL4A2, PLOD3, PLOD2, PLOD1, DOK1
Complex 02723: SAMHD1, FARSA
Complex 02724: ENTREP1, NEDD4L, NEDD4, HECW2, WWP1, WBP1
Complex 02725: PDXDC1, CD244, POMT2, POMT1
Complex 02728: NUP42, GLE1, NXT1, NXF1
Complex 02731: CTPS1, TIGD3, CTPS2, SNX3
Complex 02739: FKBP7, IRS1
Complex 02741: UBE2A, RAD18
Complex 02742: CLOCK, BMAL1
Complex 02743: TUFM, RPL4
Complex 02755: ZBTB24, HADHB, HADHA, RBMX2, RPS8
Complex 02757: RASSF2, RASSF6, RASSF1, STK3, STK4, SAV1
Complex 02766: SCGB1D4, PRUNE1
Complex 02769: EIF4EBP2, EIF4EBP1
Complex 02774: FKBP14, COX18, VNN2
Complex 02777: ST3GAL4, FAM3C
Complex 02780: PLPPR1, PLPPR3, PLPP3
Complex 02783: RNF167, RABL6, AP3B2, RNF13, AP3M1, AP3S1, AP3S2
Complex 02788: EPHX1, RAB34
Complex 02789: ABLIM1, CALML3, LIMA1, TMOD3, NEXN, SVIL
Complex 02793: ZBTB25, PIPOX, ELP4, ELP6, ELP5